CDK2 and FBXO5 promote S phase entry by mediating inactivation of the FZR1 component of the anaphase-promoting complex (APC/C) (Human).
Organism: Homo sapiens
Type: Gene Ontology causal activity model
Gene products: ANAPC11, ANAPC2, CDC25A, CDK2, FBXO5, FZR1

Activities:
1. ubiquitin ligase complex scaffold activity, enabled by ANAPC2 (part of anaphase-promoting complex) [direct assay: PMID 26083744]
   happens during: mitotic G1 phase [PMID 12234927]
   input: FZR1 [PMID 26083744]; ANAPC11 [PMID 26083744]
   part of: anaphase-promoting complex-dependent catabolic process [PMID 27120157]
   directly positively regulates (+) step 3 (FZR1 ubiquitin-like ligase-substrate adaptor activity) [direct assay: PMID 26083744]

2. cyclin-dependent protein serine/threonine kinase activity, enabled by CDK2 (part of cyclin-dependent protein kinase holoenzyme complex) [direct assay: PMID 11340163, PMID 27368103]
   happens during: mitotic G1 phase [PMID 27368103]
   input: FZR1 [PMID 11340163, PMID 27368103]
   part of: G1/S transition of mitotic cell cycle [PMID 11340163, PMID 27368103]
   directly negatively regulates (-) step 3 (FZR1 ubiquitin-like ligase-substrate adaptor activity) [direct assay: PMID 11340163, PMID 27368103]

3. ubiquitin-like ligase-substrate adaptor activity, enabled by FZR1 (part of anaphase-promoting complex) [direct assay: PMID 12234927]
   happens during: mitotic G1 phase [PMID 14701726]
   input: CDC25A [PMID 12234927]
   occurs in: nucleus [PMID 42907504]
   part of: anaphase-promoting complex-dependent catabolic process (part of negative regulation of cell cycle G1/S phase transition) [PMID 12234927]
   provides input for step 5 (ANAPC11 ubiquitin protein ligase activity) [direct assay: PMID 12234927]

4. ubiquitin ligase inhibitor activity, enabled by FBXO5 [direct assay: PMID 27368103]
   happens during: mitotic G1 phase [PMID 27368103]
   input: anaphase-promoting complex [PMID 27368103]
   part of: positive regulation of G1/S transition of mitotic cell cycle [PMID 27368103]
   directly negatively regulates (-) step 5 (ANAPC11 ubiquitin protein ligase activity) [direct assay: PMID 27368103]

5. ubiquitin protein ligase activity, enabled by ANAPC11 (part of anaphase-promoting complex) [direct assay: PMID 12234927]
   happens during: mitotic G1 phase [PMID 12234927]
   input: CDC25A [PMID 12234927]
   part of: anaphase-promoting complex-dependent catabolic process [PMID 18485873]
   directly negatively regulates (-) step 6 (CDC25A protein tyrosine phosphatase activity) [direct assay: PMID 12234927]

6. protein tyrosine phosphatase activity, enabled by CDC25A [direct assay: PMID 10454565]
   part of: G1/S transition of mitotic cell cycle [PMID 10454565]